Reaction: NADH + (2E)-geranial + H(+) = (+)-thujan-3-ol + NAD(+)
Mass and charge balanced.
Compounds:
- NADH (MNXM10; chebi:57945), C21H27N7O14P2, charge -2, SMILES NC(=O)C1=CN([C@@H]2O[C@H](COP(=O)([O-])OP(=O)([O-])OC[C@H]3O[C@@H](N4C=NC5=C4N=CN=C5N)[C@H](O)[C@@H]3O)[C@@H](O)[C@H]2O)C=CC1
- (2E)-geranial (MNXM1368412; chebi:16980), C10H16O, charge 0, SMILES CC(C)=CCC/C(C)=C/C=O
- H(+) (MNXM1; mnx:PROTON), H, charge 1, SMILES [H+]
- (+)-thujan-3-ol (MNXM733875; metacycM:CPD-13995), C10H18O, charge 0, SMILES CC(C)[C@]12C[C@H](O)[C@@H](C)[C@@H]1C2
- NAD(+) (MNXM8; chebi:57540), C21H26N7O14P2, charge -1, SMILES NC(=O)C1=CC=C[N+]([C@@H]2O[C@H](COP(=O)([O-])OP(=O)([O-])OC[C@H]3O[C@@H](N4C=NC5=C4N=CN=C5N)[C@H](O)[C@@H]3O)[C@@H](O)[C@H]2O)=C1

The same reaction in each source database:
- ModelSEED: NAD + (+)-Thujan-3-ol = NADH + H+ + Geranial

Names: alcohol dehydrogenase [NAD(P)+]; ALCOHOL-DEHYDROGENASE-NADP+-RXN.c.metaexp.CPD-13995_GERANIAL_NAD_NADH; alcohol dehydrogenase [NAD(P)]; alcohol:NAD(P)+ oxidoreductase; aldehyde reductase (NADPH/NADH); retinal reductase; alcohol dehydrogenase [NAD(P)(+)]
EC numbers: 1.1.1.71 (alcohol dehydrogenase [NAD(P)(+)])
Source identifiers: ModelSEED rxn35997
MetaNetX MNXR181332
